EC 2.1.1.5: betaine-homocysteine S-methyltransferase (BRENDA) (part 2 of 4)
Reaction: betaine + L-homocysteine = dimethylglycine + L-methionine

Inhibitors (-) (continued):
- H2O2 causes a loss of catalytic Zn and a correlative loss of activity, irreversible; Homo sapiens [Miller 2005]
- Isovalerate (competitive to betaine); Homo sapiens [Skiba 1987, Skiba 1982]
- L-Asp (10 mM Asp inhibits BHMT); Homo sapiens [Castro 2008]
- L-cysteine; Rattus norvegicus [Finkelstein 1972]
- L-cystine; Rattus norvegicus [Finkelstein 1972]
- methionine (at 2 mM: 60% inhibition; weak inhibitor at 2 mM: 15% inhibition); Homo sapiens [Szegedi 2008]
- methionine (at 2.5 mM: 38% inhibition; at 2.5 mM: 48% inhibition); Mus musculus [Szegedi 2008]
- methyl methanethiosulfonate causes a loss of catalytic Zn and a correlative loss of activity. Addition of beta-mercaptoethanol and exogenous Zn after methyl methanethiosulfonate treatment restores activity; Homo sapiens [Miller 2005]
- N,N-dimethylglycine (70% inhibition at 5 mM); Aphanothece halophytica [Waditee 2001]
- NaCl (100% inhibition above 200 mM); Aphanothece halophytica [Waditee 2001]
- Pinanyl N,N,N-trimethylaminomethane boronate (substrate analogue); Rattus norvegicus [Lee 1992]
- S-(delta-Carboxybutyl)-DL-homocysteine; Homo sapiens [Skiba 1987, Korinek 2013]
- S-(delta-Carboxybutyl)-DL-homocysteine (0.005 mM reduces BHMT activity ca. 95% in the standard assay that contains high levels (0.0025 mM) of L-homocysteine. Compared with saline-injected control mice, at 2 h postinjection, mice have 87% lower BHMT activity and a 2.7fold increase in plasma total homocysteine, effects that last nearly 8 h but return to normal by 24 h, level of BHMT protein remains constant over the 24-h period. After 6 injections (one every 12 h), the mice have 7fold higher plasma total homocysteine, a 65% reduction in the liver S-adenosylmethionine: S-adenosylhomocysteine ratio, and a marked upregulation of BHMT protein expression. When methionine is injected, postmethionine load plasma total homocysteine levels are 2.2fold higher at 2 h postinjection); Mus musculus [Collinsova 2006]
- S-(delta-Carboxybutyl)-DL-homocysteine (strong); Homo sapiens [Awad 1983]
- S-(delta-carboxybutyl)-DL-homocysteine-sulfoxide (at 2 h after injection, there is a modest reduction in BHMT activity and a 90% increase in plasma total homocysteine); Mus musculus [Collinsova 2006]
- S-(delta-carboxybutyl)-L-homocysteine (at 0.025 mM: 22% inhibition, at 0.0625 mM: 36% inhibition, at 0.125 mM: 49% inhibition, at 0.5 mM: 81% inhibition; total inhibition); Mus musculus [Szegedi 2008]
- S-(delta-carboxybutyl)-L-homocysteine (at 0.05 mM: 97% inhibition, at 0.5 mM: total inhibition; weak inhibitor, at 0.5 mM: 26% inhibition); Homo sapiens [Szegedi 2008]
- S-adenosyl-L-ethionine (irreversible, S-adenosyl-L-homocysteine and L-homocysteine prevent, but not DL-homocysteine, GSH, DTT or L-cysteine); Rattus norvegicus [Finkelstein 1984]
- S-adenosyl-L-homocysteine (non-linear/competitive to homocysteine, mixed/non-competitive to betaine); Rattus norvegicus [Finkelstein 1974]
- S-adenosyl-L-methionine (irreversible, S-adenosyl-L-homocysteine and L-homocysteine prevent, not DL-homocysteine, GSH, DTT or L-cysteine); Rattus norvegicus [Finkelstein 1984]
- S-adenosyl-L-methionine (no effect on recombinant enzyme); Homo sapiens [Bose 2002]
- Val-DL-Ala-psi[(PO2-)-CH2]-DL-Leu-His-NH2 (0.1 mM, 70.6% inhibition); Homo sapiens [Collinsova 2003]
- Val-DL-Phe-psi[(PO2-)-CH2]-DL-Leu-His-NH2 (0.1 mM, 80.3% inhibition); Homo sapiens [Collinsova 2003]

Ki:
- 0.000012 mM for (R,S)-5-(3-amino-3-carboxy-propylsulfanyl)-pentanoic acid; Homo sapiens [Jiracek 2006]
- 0.000077 mM for (2S,8RS,11RS)-5-thia-2,11-diamino-8-methyldodecanedioic acid (IC50 for betaine-homocysteine S-methyltransferase about 0.077 mM, pH 7.5, 37°C); Homo sapiens [Mladkova 2012]
- 0.045 mM for Pinanyl N,N,N-trimethylaminomethane boronate; Rattus norvegicus [Lee 1992]

IC50:
- 0.000084 mM for (RS)-5-(3-amino-3-carboxypropylthio)-3,3-dimethylpentanoic acid (in 50 mM potassium phosphate buffer, at pH 7.5, at 37°C); Homo sapiens [Vanek 2009]
- 0.000087 mM for (R,S)-5-(3-amino-3-carboxy-propylsulfanyl)-pentanoic acid; Homo sapiens [Jiracek 2006]
- 0.000093 mM for 5-(3-amino-3-carboxy-propylsulfanyl)-pentanoic acid (pH not specified in the publication, temperature not specified in the publication); Homo sapiens [Picha 2013]
- 0.000096 mM for (R,S)-2-amino-4-(2-carboxymethylsulfanyl-ethylsulfanyl)-butyric acid; Homo sapiens [Jiracek 2006]
- 0.000139 mM for (RS)-5-(3-amino-3-carboxypropylthio)-3-methylpentanoic acid (in 50 mM potassium phosphate buffer, at pH 7.5, at 37°C); Homo sapiens [Vanek 2009]
- 0.0002 mM for (R,S)-6-(3-amino-3-carboxy-propylsulfanyl)-hexanoic acid; Homo sapiens [Jiracek 2006]
- 0.000649 mM for (RS)-5-(3-amino-3-carboxypropylselanyl)pentanoic acid (in 50 mM potassium phosphate buffer, at pH 7.5, at 37°C); Homo sapiens [Vanek 2009]
- 0.0011 mM for 5-[3-(R,S)-3-amino-3-(hydroxyphosphorylpropyl)sulfanyl]-3,3-dimethylpentanoic acid (pH not specified in the publication, temperature not specified in the publication); Homo sapiens [Picha 2013]
- 0.0025 mM for (RS)-2-amino-4-[2-[(carboxymethyl)(methyl)amino]ethylthio]-butanoic acid (in 50 mM potassium phosphate buffer, at pH 7.5, at 37°C); Homo sapiens [Vanek 2009]
- 0.00326 mM for (RS)-2-amino-4-[(2-carboxyethylthio)methylthio]butanoic acid (in 50 mM potassium phosphate buffer, at pH 7.5, at 37°C); Homo sapiens [Vanek 2009]
- 0.005 mM for (R,S)-5-(3-amino-3-carboxy-propylsulfinyl)-pentanoic acid; Homo sapiens [Jiracek 2006]
- 0.005 mM for 5-[3-(R,S)-3-amino-3-(hydroxyphosphorylpropyl)sulfanyl]pentanoic acid (pH not specified in the publication, temperature not specified in the publication); Homo sapiens [Picha 2013]
- 0.0057 mM for (R,S)-2-amino-4-(4-phosphono-butylsulfanyl)-butyric acid; Homo sapiens [Jiracek 2006]
- 0.007 mM for (R,S)-4-(3-amino-3-carboxy-propylsulfanyl)-benzoic acid; Homo sapiens [Jiracek 2006]

KM:
- 0.002 mM for betaine (recombinant enzyme); Homo sapiens [Millian 1998]
- 0.004 mM for L-homocysteine (recombinant enzyme); Homo sapiens [Millian 1998]
- 0.0076 mM for L-homocysteine (mutant Arg16Cys); Homo sapiens [Li 2008]
- 0.008 mM for DL-homocysteine; Homo sapiens [Jiracek 2006]
- 0.012 mM for betaine (mutant Arg239Gln); Homo sapiens [Li 2008]
- 0.012-0.021 mM for L-homocysteine; Rattus norvegicus [Finkelstein 1972]
- 0.0139 mM for betaine (mutant Arg16Cys); Homo sapiens [Li 2008]
- 0.0139 mM for betaine (mutant Gly199Ser); Homo sapiens [Li 2008]
- 0.015 mM for L-homocysteine (wild-type, presence of 150 mM KCl, pH 7.5, 37°C); Homo sapiens [Mladkova 2014]
- 0.0158 mM for L-homocysteine (mutant Arg239Gln); Homo sapiens [Li 2008]
- 0.017 mM for L-homocysteine (37°C, mutant enzyme E21A); Rattus norvegicus [Gonzalez 2003]
- 0.0206 mM for L-homocysteine (mutant Gly199Ser); Homo sapiens [Li 2008]
- 0.0213 mM for betaine (mutant Pro197Ser); Homo sapiens [Li 2008]
- 0.0216 mM for L-homocysteine (mutant Pro197Ser); Homo sapiens [Li 2008]
- 0.0227 mM for betaine (wild-type); Homo sapiens [Li 2008]
- 0.023 mM for betaine; Sus scrofa [Garrow 1996]
- 0.025 mM for L-homocysteine (37°C, mutant enzyme C186A); Rattus norvegicus [Gonzalez 2003]
- 0.029 mM for L-homocysteine (wild-type); Homo sapiens [Li 2008]
- 0.032 mM for L-homocysteine; Sus scrofa [Garrow 1996]
- 0.034 mM for L-homocysteine (37°C, mutant enzyme T184G); Rattus norvegicus [Gonzalez 2003]
- 0.039-0.056 mM for betaine; Rattus norvegicus [Finkelstein 1972]
- 0.049 mM for L-homocysteine (37°C, mutant enzyme T73G); Rattus norvegicus [Gonzalez 2003]
- 0.057 mM for L-homocysteine (37°C, mutant enzyme F74A); Rattus norvegicus [Gonzalez 2003]
- 0.059 mM for betaine (wild-type, presence of 150 mM KCl, pH 7.5, 37°C); Homo sapiens [Mladkova 2014]
- 0.063 mM for L-homocysteine (37°C, mutant enzyme D26A); Rattus norvegicus [Gonzalez 2003]
- 0.068 mM for L-homocysteine (37°C, mutant enzyme A119G); Rattus norvegicus [Gonzalez 2003]
- 0.073 mM for L-homocysteine (37°C, mutant enzyme E21K); Rattus norvegicus [Gonzalez 2003]
- 0.074 mM for L-homocysteine (37°C, mutant enzyme C186S); Rattus norvegicus [Gonzalez 2003]
- 0.075 mM for betaine (wild-type, pH 7.5, 37°C); Homo sapiens [Mladkova 2014]
- 0.1 mM for betaine; Homo sapiens [Skiba 1982, Pajares 2006]
- 0.106 mM for L-homocysteine (37°C, wild-type enzyme); Rattus norvegicus [Gonzalez 2003]
- 0.12 mM for L-homocysteine; Homo sapiens [Skiba 1982, Pajares 2006]
- 0.12 mM for L-homocysteine (betaine); Rattus norvegicus [Lee 1992]
- 0.139 mM for betaine (37°C, mutant enzyme E21A); Rattus norvegicus [Gonzalez 2003]
- 0.155 mM for dimethylacetothetin; Sus scrofa [Garrow 1996]
- 0.185 mM for betaine (37°C, mutant enzyme C186A); Rattus norvegicus [Gonzalez 2003]
- 0.195 mM for betaine (37°C, mutant enzyme E21K); Rattus norvegicus [Gonzalez 2003]
- 0.206 mM for betaine (37°C, mutant enzyme T186S); Rattus norvegicus [Gonzalez 2003]
- 0.258 mM for betaine (37°C, mutant enzym T73G); Rattus norvegicus [Gonzalez 2003]
- 0.305 mM for betaine (37°C, mutant enzyme A119G); Rattus norvegicus [Gonzalez 2003]
- 0.333 mM for betaine (37°C, wild-type enzyme); Rattus norvegicus [Gonzalez 2003]
- 0.338 mM for L-homocysteine (wild-type, pH 7.5, 37°C); Homo sapiens [Mladkova 2014]
- 0.548 mM for betaine (37°C, mutant enzyme T184G); Rattus norvegicus [Gonzalez 2003]
- 0.76 mM for S-methyl-L-methionine; Mus musculus [Szegedi 2008]
- 0.94 mM for S-methyl-L-methionine; Homo sapiens [Szegedi 2008]
- 0.969 mM for betaine (37°C, mutant enzyme F74A); Rattus norvegicus [Gonzalez 2003]
- 1.17 mM for betaine (37°C, mutant enzyme D26A); Rattus norvegicus [Gonzalez 2003]
- 1.3 mM for L-homocysteine; Aphanothece halophytica [Waditee 2001]
- 10 mM for L-Asp; Homo sapiens [Castro 2008]
- 2 mM for betaine; Homo sapiens [Jiracek 2006]
- 2.2 mM for betaine; Homo sapiens [Szegedi 2008]
- 2.3 mM for L-homocysteine (wild-type, cosubstrate S-methylmethionine, presence of 150 mM KCl, pH 7.5, 37°C); Homo sapiens [Mladkova 2014]
- 2.4 mM for betaine; Homo sapiens [Pajares 2006]
- 3 mM for S-methyl-L-methionine; Homo sapiens [Szegedi 2008]
- 3.4 mM for S-methyl-L-methionine (wild-type, presence of 150 mM KCl, pH 7.5, 37°C); Homo sapiens [Mladkova 2014]
- 4.3 mM for glycinebetaine; Aphanothece halophytica [Waditee 2001]

kcat:
- 0.000082 s-1 for betaine (37°C, mutant enzyme E159K); Rattus norvegicus [Gonzalez 2003]
- 0.000082 s-1 for L-homocysteine (37°C, mutant enzyme E159K); Rattus norvegicus [Gonzalez 2003]
- 0.00023 s-1 for betaine (37°C, mutant enzyme E159G); Rattus norvegicus [Gonzalez 2003]
- 0.00023 s-1 for L-homocysteine (37°C, mutant enzyme E159G); Rattus norvegicus [Gonzalez 2003]
- 0.0003 s-1 for L-homocysteine (wild-type, cosubstrate S-methylmethionine, presence of 150 mM KCl, pH 7.5, 37°C); Homo sapiens [Mladkova 2014]
- 0.001 s-1 for betaine (37°C, mutant enzyme Y77A); Rattus norvegicus [Gonzalez 2003]
- 0.001 s-1 for L-homocysteine (37°C, mutant enzyme Y77A); Rattus norvegicus [Gonzalez 2003]
- 0.0021 s-1 for betaine (37°C, mutant enzyme D26I); Rattus norvegicus [Gonzalez 2003]
- 0.0021 s-1 for L-homocysteine (37°C, mutant enzyme D26I); Rattus norvegicus [Gonzalez 2003]
- 0.0044 s-1 for S-methyl-L-methionine (wild-type, presence of 150 mM KCl, pH 7.5, 37°C); Homo sapiens [Mladkova 2014]
- 0.0045 s-1 for betaine (37°C, mutant enzym T73G); Rattus norvegicus [Gonzalez 2003]
- 0.0045 s-1 for L-homocysteine (37°C, mutant enzyme T73G); Rattus norvegicus [Gonzalez 2003]
- 0.0051 s-1 for betaine (37°C, mutant enzyme D26A); Rattus norvegicus [Gonzalez 2003]
- 0.0051 s-1 for L-homocysteine (37°C, mutant enzyme D26A); Rattus norvegicus [Gonzalez 2003]
- 0.0058 s-1 for betaine (37°C, mutant enzyme T184G); Rattus norvegicus [Gonzalez 2003]
- 0.0058 s-1 for L-homocysteine (37°C, mutant enzyme T184G); Rattus norvegicus [Gonzalez 2003]
- 0.006 s-1 for betaine (37°C, mutant enzyme E21A); Rattus norvegicus [Gonzalez 2003]
- 0.006 s-1 for betaine (37°C, mutant enzyme T186S); Rattus norvegicus [Gonzalez 2003]
- 0.006 s-1 for L-homocysteine (37°C, mutant enzyme C186S); Rattus norvegicus [Gonzalez 2003]
- 0.006 s-1 for L-homocysteine (37°C, mutant enzyme E21A); Rattus norvegicus [Gonzalez 2003]
- 0.0072 s-1 for betaine (37°C, mutant enzyme F74A); Rattus norvegicus [Gonzalez 2003]
- 0.0072 s-1 for L-homocysteine (37°C, mutant enzyme F74A); Rattus norvegicus [Gonzalez 2003]
- 0.0075 s-1 for betaine (37°C, mutant enzyme A119G); Rattus norvegicus [Gonzalez 2003]
- 0.0075 s-1 for L-homocysteine (37°C, mutant enzyme A119G); Rattus norvegicus [Gonzalez 2003]
- 0.0076 s-1 for betaine (37°C, mutant enzyme C186A); Rattus norvegicus [Gonzalez 2003]
- 0.0076 s-1 for L-homocysteine (37°C, mutant enzyme C186A); Rattus norvegicus [Gonzalez 2003]
- 0.009 s-1 for betaine (37°C, mutant enzyme E21K); Rattus norvegicus [Gonzalez 2003]
- 0.009 s-1 for L-homocysteine (37°C, mutant enzyme E21K); Rattus norvegicus [Gonzalez 2003]
- 0.014 s-1 for betaine (37°C, wild-type enzyme); Rattus norvegicus [Gonzalez 2003]
- 0.014 s-1 for L-homocysteine (37°C, wild-type enzyme); Rattus norvegicus [Gonzalez 2003]
- 0.0298 s-1 for betaine (wild-type, pH 7.5, 37°C); Homo sapiens [Mladkova 2014]
- 0.0367 s-1 for L-homocysteine (wild-type, pH 7.5, 37°C); Homo sapiens [Mladkova 2014]
- 0.0378 s-1 for L-homocysteine (wild-type, presence of 150 mM KCl, pH 7.5, 37°C); Homo sapiens [Mladkova 2014]
- 0.0422 s-1 for betaine (wild-type, presence of 150 mM KCl, pH 7.5, 37°C); Homo sapiens [Mladkova 2014]
- 24 s-1 for S-methyl-L-methionine; Homo sapiens [Szegedi 2008]
- 38 s-1 for S-methyl-L-methionine; Homo sapiens [Szegedi 2008]
- 88 s-1 for betaine; Homo sapiens [Szegedi 2008]

kcat/KM:
- 0.108 mM-1 s-1 for L-homocysteine (wild-type, pH 7.5, 37°C); Homo sapiens [Mladkova 2014]
- 0.386 mM-1 s-1 for betaine (wild-type, pH 7.5, 37°C); Homo sapiens [Mladkova 2014]
- 0.716 mM-1 s-1 for betaine (wild-type, presence of 150 mM KCl, pH 7.5, 37°C); Homo sapiens [Mladkova 2014]
- 2.52 mM-1 s-1 for L-homocysteine (wild-type, presence of 150 mM KCl, pH 7.5, 37°C); Homo sapiens [Mladkova 2014]

Specific activity:
- 0.000103 µmol/min/mg; Ovis aries [Wang 1991]
- 0.000557 µmol/min/mg; Homo sapiens [Wang 1991]
- 0.00084 µmol/min/mg; Gallus gallus [Wang 1991]
- 0.0025 µmol/min/mg (kidney); Sus scrofa [Brosnan 2009]
- 0.0187 µmol/min/mg; Rattus norvegicus [Lee 1992]
- 0.0392 µmol/min/mg (liver); Sus scrofa [Brosnan 2009]
- 0.314 µmol/min/mg; Homo sapiens [Skiba 1987]
- 100 µmol/min/mg (wild-type, pH 7.5, 37°C); Homo sapiens [Mladkova 2014]
- 18 µmol/min/mg (mutant D26A, presence of 150 mM K+, pH 7.5, 37°C); Homo sapiens [Mladkova 2014]
- 2 µmol/min/mg (mutant G27S, pH 7.5, 37°C); Homo sapiens [Mladkova 2014]
- 2 µmol/min/mg (mutant G27S, presence of 150 mM K+, pH 7.5, 37°C); Homo sapiens [Mladkova 2014]
- 5 µmol/min/mg (mutant D26A, pH 7.5, 37°C); Homo sapiens [Mladkova 2014]
- 940 µmol/min/mg (wild-type, presence of 150 mM K+, pH 7.5, 37°C); Homo sapiens [Mladkova 2014]

Function:
- metabolism (involved in homocystein metabolism); Homo sapiens [Xu 2010]
- physiological function (betaine homocysteine methyltransferase is a potential cargo-based end-point marker for macroautophagy); Homo sapiens [Mercer 2008]
- physiological function (in blastocysts, mean inner cell numbers decrease from18-19 in controls to 11-13 when the folate cycle is inhibited by the antifolate methotrexate and to 12-14 when BHMT expression is knocked down by antisense morpholinos. Inhibiting both pathways more severely affects inner cellmass development (7-8 cells).Total SAM levels in mouse blastocysts decrease significantly only when both pathways are inhibited (from 3.1 to 1.6 pmol/100 blastocysts). DNA methylation is minimally affected by inhibition of either pathway alone but decreases by at least 45-55% when both BHMT and the folate cycle are inhibited simultaneously); Mus musculus [Zhang 2015]
- physiological function (in hybernating bats, homocysteine level does not elevate in brains, despite declining vitamin B levels. At low levels of vitamin B6 and B12, no change in total expression level of methionine synthase and cystathionine beta-synthase is found, but a 1.85fold increase in the expression of the coenzyme-independent betaine-homocysteine S-methyltransferase); Myotis ricketti [Zhang 2013]

Expression:
- during fetal development, a total of ten splice variants of BHMT are expressed at varying levels across a wide range of porcine tissues. Two variants contain an identical ORF that encodes a C-terminal truncated form of BHMT; Sus scrofa [Ganu 2013]
- down-regulated (corticosteroids down-regulate in kidney expression and activity); Rattus norvegicus [Fridman 2012]
- down-regulated (decreased expression after exogenous addition of all-trans-retinoic acid); Homo sapiens [Xu 2010]
- up-regulated (corticosteroids stimulate activity in the liver and also up-regulate the gene expression); Rattus norvegicus [Fridman 2012]
- up-regulated (significant upregulation of betaine homocysteine methyltransferase-1 in livers of rats fed a betaine supplemented ethanol diet); Rattus norvegicus [Kharbanda 2009]
- up-regulated (the activity of hepatic BHMT significantly increases with increase in both dietary casein level and dietary methionine level, hepatic level of mRNA for BHMT is parallel to the enzyme activity); Rattus norvegicus [Ohuchi 2009]

Localisation:
- basolateral plasma membrane; Mus musculus [Pajares 2006]
- canalicular membrane; Mus musculus [Pajares 2006]
- cytoplasm; Homo sapiens, Rattus norvegicus, Sus scrofa [Skiba 1982, Delgado-Reyes 2001]
- cytosol; Homo sapiens, Rattus norvegicus, Sus scrofa [Pajares 2006]
- nucleus; Macaca mulatta [Rao 1998]

Source tissue:
- no activity in phytohemagglutinin-stimulated human peripheral blood lymphocytes and cultured human skin fibroblasts; Homo sapiens [Wang 1991]
- no expression of BHMT2 protein is detected in liver or kidney although BHMT2 mRNA expression is observed; Homo sapiens [Li 2008]
- basal ganglion (BHMT expression is observed in the amygdala of basal ganglia and the cerebral cortex where BHMT levels are clearly elevated during torpor); Myotis ricketti [Zhang 2013]
- blastocyst; Mus musculus [Lee 2012, Zhang 2015]
- blood; Sus scrofa [Brosnan 2009]
- blood plasma; Sus scrofa [Brosnan 2009]
- blood serum; Homo sapiens [Ma 2014, Van den Bergh 2012]
- brain; Sus scrofa, Myotis ricketti [Brosnan 2009, Zhang 2013]
- cerebral cortex (BHMT expression is observed in the amygdala of basal ganglia and the cerebral cortex where BHMT levels are clearly elevated during torpor); Myotis ricketti [Zhang 2013]
- fetus (low BHMT activity is detected in the G30 fetus, and slightly increased levels of activity are observed in the liver from G45 and G90 fetuses); Sus scrofa [Ganu 2013]
- H-7721 cell; Homo sapiens [Xu 2010]
- H4IIE cell; Rattus norvegicus [Ratnam 2006, Schaefer 2007, Pajares 2006]
- Hep-G2 cell; Homo sapiens [Ou 2007, Pajares 2006, Ji 2007]
- hepatocyte; Mus musculus, Homo sapiens [Schaefer 2007, Ji 2007, Xu 2010, Selicharova 2013]
- hepatoma cell; Homo sapiens [Pajares 2006]
- hepatoma cell line (hyperosmolarity (405 mosmol/l) suppresses Bhmt mRNA expression whereas hypoosmotic (205 mosmol/l) conditions induce Bhmt mRNA expression. Like hyperosmotic NaCl, hyperosmotic raffinose but not hyperosmotic urea suppresses Bhmt mRNA expression. Osmosensitivity of Bhmt mRNA expression is impaired by inhibitors of tyrosine kinases and cyclic nucleotide-dependent kinases); Rattus norvegicus [Schaefer 2007]
- kidney; Homo sapiens, Equus caballus, Cavia porcellus, Mus musculus, Rattus norvegicus, Sus scrofa [Skiba 1987, Pajares 2006, Slow 2006, Szegedi 2008, Brosnan 2009, Mladkova 2012]
- kidney (cortex, low activity); Sus scrofa [Pajares 2006]
- kidney (high sodium chloride intake decreases betaine-homocysteine S-methyltransferase expression); Sus scrofa [Delgado-Reyes 2005]
- kidney (low activity, involved in regulation of its tonicity); Homo sapiens [Pajares 2006]
- kidney (proximal tubes of cortex); Homo sapiens, Rattus norvegicus, Sus scrofa [Delgado-Reyes 2001]
- kidney (transcripts are expressed at significant levels in the liver and kidney from day 45 of gestation onward); Sus scrofa [Ganu 2013]
- kidney (very low activity); Rattus norvegicus [Pajares 2006]
- lens; Macaca mulatta [Rao 1998]
- lens (represents 0.5-10% of the total protein, presence of BHMT can be related to its role in betaine removal when osmotic stress disappears, a key process, since osmotic swelling is a major factor in the development of some types of cataracts); Macaca mulatta [Pajares 2006]
- liver; Gallus gallus, Homo sapiens, Ovis aries, Equus caballus, Rattus norvegicus, Sus scrofa, Mus musculus, Cavia porcellus, Bos taurus [Wang 1991, Skiba 1987, Finkelstein 1972, Skiba 1982, Lee 1992, Finkelstein 1984, Awad 1983, Finkelstein 1974, Millian 1998, Garrow 1996, Breksa 1999, Gonzalez 2003, Garrido 2005, Ichikawa 2004, Gonzalez 2004, Ratnam 2006, Schaefer 2007, Sparks 2006, Pajares 2006, Collinsova 2006, Slow 2006, Pillai 2006, Castro 2008, Szegedi 2008, Kharbanda 2009]
- liver; further papers [Liu 2010, Brosnan 2009, Fridman 2012, Mladkova 2012, Coleman 2019]
- liver (BHMT mRNA and activity increases about 2fold in diabetic rats compared with the nondiabetic animals); Rattus norvegicus [Nieman 2006]
- liver (high sodium chloride intake decreases betaine-homocysteine S-methyltransferase expression); Sus scrofa [Delgado-Reyes 2005]
- liver (reduced BHMT activity in cirrhotic livers may explain the elevated plasma homocysteine levels in cirrhosis); Rattus norvegicus [Forestier 2003]
- liver (transcripts are expressed at significant levels in the liver and kidney from day 45 of gestation onward); Sus scrofa [Ganu 2013]
- liver (very abundant); Mus musculus, Rattus norvegicus, Sus scrofa [Pajares 2006]
- liver (very abundant, involved in regulation of its tonicity); Homo sapiens [Pajares 2006]
- milk; Sus scrofa [Brosnan 2009]
- pancreas; Sus scrofa [Brosnan 2009]
- pancreas (high sodium chloride intake has no effect on betaine-homocysteine S-methyltransferase expression); Sus scrofa [Delgado-Reyes 2005]
- pancreas (highest levels of activity); Ovis aries [Pajares 2006]
- proximal tubule; Rattus norvegicus, Sus scrofa [Pajares 2006]
- renal cortex; Rattus norvegicus [Fridman 2012]
- skeletal muscle; Sus scrofa [Brosnan 2009]
- small intestine; Sus scrofa [Brosnan 2009]
- stomach; Sus scrofa [Brosnan 2009]

References:
[Wang 1991] Wang, J.; Dudman, N.P.; Lynch, J.; Wilcken, D.E.L. Betaine:homocysteine methyltransferase - a new assay for the liver enzyme and its absence from human skin fibroblasts and peripheral blood lymphocytes (1991), Clin. Chim. Acta, 204, 239-249.
[Skiba 1987] Skiba, W.E.; Wells, M.S.; Mangum, J.H.; Awad, W.M. Betaine-homocysteine S-methyltransferase (human) (1987), Methods Enzymol., 143, 384-388.
[Finkelstein 1972] Finkelstein, J.D.; Harris, B.J.; Kyle, W.E. Methionine metabolism in mammals: kinetic study of betaine-homocysteine methyltransferase (1972), Arch. Biochem. Biophys., 153, 320-324.
[Skiba 1982] Skiba, W.E.; Taylor, M.P.; Wells, M.S.; Mangum, J.H.; Awad, W.M. Human hepatic methionine biosynthesis. Purification and characterization of betaine:homocysteine S-methyltransferase (1982), J. Biol. Chem., 257, 14944-14948.
[Lee 1992] Lee, K.H.; Cava, M.; Amiri, P.; Ottoboni, T.; Lindquist, R.N. Betaine:homocysteine methyltransferase from rat liver: purification and inhibition by a boronic acid substrate analog (1992), Arch. Biochem. Biophys., 292, 77-86.
[Finkelstein 1984] Finkelstein, J.D.; Martin, J.J. Inactivation of betaine-homocysteine methyltransferase by adenosylmethionine and adenosylethionine (1984), Biochem. Biophys. Res. Commun., 118, 14-19.
[Awad 1983] Awad, W.M.; Whitney, P.L.; Skiba, W.E.; Mangum, J.H.; Wells, M.S. Evidence for direct methyl transfer in betaine: homocysteine S-methyl-transferase (1983), J. Biol. Chem., 258, 12790-12792.
[Finkelstein 1974] Finkelstein, J.D.; Kyle, W.E.; Harris, B.J. Methionine metabolism in mammals: regulatory effects of S-adenosylhomocysteine (1974), Arch. Biochem. Biophys., 165, 774-779.
[Millian 1998] Millian, N.S.; Garrow, T.A. Human betaine-homocysteine methyltransferase is a zinc metalloenzyme (1998), Arch. Biochem. Biophys., 356, 93-98.
[Garrow 1996] Garrow, T.A. Purification, kinetic properties, and cDNA cloning of mammalian betaine-homocysteine methyltransferase (1996), J. Biol. Chem., 271, 22831-22838.
[Rao 1998] Rao, P.V.; Garrow, T.A.; John, F.; Garland, D.; Millian, N.S.; Zigler, J.S., Jr. Betaine-homocysteine methyltransferase is a developmentally regulated enzyme crystallin in rhesus monkey lens (1998), J. Biol. Chem., 273, 30669-30674.
[Breksa 1999] Breksa, A.P.; Garrow, T.A. Recombinant human liver betaine-homocysteine S-methyltransferase: Identification of three cysteine residues critical for zinc binding (1999), Biochemistry, 38, 13991-13998.
[Waditee 2001] Waditee, R.; Incharoensakdi, A. Purification and kinetic properties of betaine-homocysteine methyltransferase from Aphanothece halophytica (2001), Curr. Microbiol., 43, 107-111.
[Bose 2002] Bose, N.; Greenspan, P.; Momany, C. Expression of recombinant human betaine:homocysteine S-methyltransferase for x-ray crystallographic studies and further characterization of interaction with S-adenosylmethionine (2002), Protein Expr. Purif., 25, 73-80.
[Delgado-Reyes 2001] Delgado-Reyes, C.V.; Wallig, M.A.; Garrow, T.A. Immunohistochemical detection of betaine-homocysteine S-methyltransferase in human, pig, and rat liver and kidney (2001), Arch. Biochem. Biophys., 393, 184-186.
[Delgado-Reyes 2005] Delgado-Reyes, C.V.; Garrow, T.A. High sodium chloride intake decreases betaine-homocysteine S-methyltransferase expression in guinea pig liver and kidney (2005), Am. J. Physiol., 288, R182-187.
[Gonzalez 2003] Gonzalez, B.; Campillo, N.; Garrido, F.; Gasset, M.; Sanz-Aparicio, J.; Pajares, M.A. Active-site-mutagenesis study of rat liver betaine-homocysteine S-methyltransferase (2003), Biochem. J., 370, 945-952.
[Garrido 2005] Garrido, F.; Gasset, M.; Sanz-Aparicio, J.; Alfonso, C.; Pajares, M.A. Rat liver betaine homocysteine S-methyltransferase equilibrium unfolding: insights into intermediate structure through tryptophan substitutions (2005), Biochem. J., 391, 589-599.
[Miller 2005] Miller, C.M.; Szegedi, S.S.; Garrow, T.A. Conformation-dependent inactivation of human betaine-homocysteine S-methyltransferase by hydrogen peroxide in vitro (2005), Biochem. J., 392, 443-448.
[Forestier 2003] Forestier, M.; Banninger, R.; Reichen, J.; Solioz, M. Betaine homocysteine methyltransferase: gene cloning and expression analysis in rat liver cirrhosis (2003), Biochim. Biophys. Acta, 1638, 29-34.
[Collinsova 2003] Collinsova, M.; Castro, C.; Garrow, T.A.; Yiotakis, A.; Dive, V.; Jiracek, J. Combining combinatorial chemistry and affinity chromatography: highly selective inhibitors of human betaine: homocysteine S-methyltransferase (2003), Chem. Biol., 10, 113-122.
[Ichikawa 2004] Ichikawa, A.; Ohashi, Y.; Terada, S.; Natsuka, S.; Ikura, K. In vitro modification of betaine-homocysteine S-methyltransferase by tissue-type transglutaminase (2004), Int. J. Biochem. Cell Biol., 36, 1981-1992.
[Gonzalez 2004] Gonzalez, B.; Pajares, M.A.; Martinez-Ripoll, M.; Blundell, T.L.; Sanz-Aparicio, J. Crystal structure of rat liver betaine homocysteine S-methyltransferase reveals new oligomerization features and conformational changes upon substrate binding (2004), J. Mol. Biol., 338, 771-782.
[Ratnam 2006] Ratnam, S.; Wijekoon, E.P.; Hall, B.; Garrow, T.A.; Brosnan, M.E.; Brosnan, J.T. Effects of diabetes and insulin on betaine-homocysteine S-methyltransferase expression in rat liver (2006), Am. J. Physiol. Endocrinol. Metab., 290, E933-E939.
[Nieman 2006] Nieman, K.M.; Hartz, C.S.; Szegedi, S.S.; Garrow, T.A.; Sparks, J.D.; Schalinske, K.L. Folate status modulates the induction of hepatic glycine N-methyltransferase and homocysteine metabolism in diabetic rats (2006), Am. J. Physiol. Endocrinol. Metab., 291, E1235-E1242.
[Schaefer 2007] Schaefer, C.; Hoffmann, L.; Heldt, K.; Lornejad-Schaefer, M.R.; Brauers, G.; Gehrmann, T.; Garrow, T.A.; Haeussinger, D.; Mayatepek, E.; Schwahn, B.C.; Schliess, F. Osmotic regulation of betaine homocysteine-S-methyltransferase expression in H4IIE rat hepatoma cells (2007), Am. J. Physiol. Gastrointest. Liver Physiol., 292, G1089-G1098.
[Sparks 2006] Sparks, J.D.; Collins, H.L.; Chirieac, D.V.; Cianci, J.; Jokinen, J.; Sowden, M.P.; Galloway, C.A.; Sparks, C.E. Hepatic very-low-density lipoprotein and apolipoprotein B production are increased following in vivo induction of betaine-homocysteine S-methyltransferase (2006), Biochem. J., 395, 363-371.
[Ou 2007] Ou, X.; Yang, H.; Ramani, K.; Ara, A.I.; Chen, H.; Mato, J.M.; Lu, S.C. Inhibition of human betaine-homocysteine methyltransferase expression by S-adenosylmethionine and methylthioadenosine (2007), Biochem. J., 401, 87-96.
[Pajares 2006] Pajares, M.A.; Perez-Sala, D. Betaine homocysteine S-methyltransferase: just a regulator of homocysteine metabolism? (2006), Cell. Mol. Life Sci., 63, 2792-2803.
[Jiracek 2006] Jiracek, J.; Collinsova, M.; Rosenberg, I.; Budesinsky, M.; Protivinska, E.; Netusilova, H.; Garrow, T.A. S-alkylated homocysteine derivatives: new inhibitors of human betaine-homocysteine S-methyltransferase (2006), J. Med. Chem., 49, 3982-3989.
[Collinsova 2006] Collinsova, M.; Strakova, J.; Jiracek, J.; Garrow, T.A. Inhibition of betaine-homocysteine S-methyltransferase causes hyperhomocysteinemia in mice (2006), J. Nutr., 136, 1493-1497.
[Slow 2006] Slow, S.; Garrow, T.A. Liver choline dehydrogenase and kidney betaine-homocysteine methyltransferase expression are not affected by methionine or choline intake in growing rats (2006), J. Nutr., 136, 2279-2283.
[Pillai 2006] Pillai, P.B.; Fanatico, A.C.; Beers, K.W.; Blair, M.E.; Emmert, J.L. Homocysteine remethylation in young broilers fed varying levels of methionine, choline, and betaine (2006), Poult. Sci., 85, 90-95.
[Castro 2008] Castro, C.; Millian, N.S.; Garrow, T.A. Liver betaine-homocysteine S-methyltransferase activity undergoes a redox switch at the active site zinc (2008), Arch. Biochem. Biophys., 472, 26-33.
[Ji 2007] Ji, C.; Shinohara, M.; Kuhlenkamp, J.; Chan, C.; Kaplowitz, N. Mechanisms of protection by the betaine-homocysteine methyltransferase/betaine system in HepG2 cells and primary mouse hepatocytes (2007), Hepatology, 46, 1586-1596.
[Szegedi 2008] Szegedi, S.S.; Castro, C.C.; Koutmos, M.; Garrow, T.A. Betaine-homocysteine S-methyltransferase-2 is an S-methylmethionine-homocysteine methyltransferase (2008), J. Biol. Chem., 283, 8939-8945.
[Li 2008] Li, F.; Feng, Q.; Lee, C.; Wang, S.; Pelleymounter, L.L.; Moon, I.; Eckloff, B.W.; Wieben, E.D.; Schaid, D.J.; Yee, V.; Weinshilboum, R.M. Human betaine-homocysteine methyltransferase (BHMT) and BHMT2: common gene sequence variation and functional characterization (2008), Mol. Genet. Metab., 94, 326-335.
[Mercer 2008] Mercer, C.; Kaliappan, A.; Dennis, P. Macroautophagy-dependent, intralysosomal cleavage of a betaine homocysteine methyltransferase fusion protein requires stable multimerization (2008), Autophagy, 4, 185-194.
[Kharbanda 2009] Kharbanda, K.K.; Vigneswara, V.; McVicker, B.L.; Newlaczyl, A.U.; Bailey, K.; Tuma, D.; Ray, D.E.; Carter, W.G. Proteomics reveal a concerted upregulation of methionine metabolic pathway enzymes, and downregulation of carbonic anhydrase-III, in betaine supplemented ethanol-fed rats (2009), Biochem. Biophys. Res. Commun., 381, 523-527.
[Liu 2010] Liu, H.H.; Lu, P.; Guo, Y.; Farrell, E.; Zhang, X.; Zheng, M.; Bosano, B.; Zhang, Z.; Allard, J.; Liao, G.; Fu, S.; Chen, J.; Dolim, K.; Kuroda, A.; Usuka, J.; Cheng, J.; Tao, W.; Welch, K.; Liu, Y.; Pease, J.; de Keczer, S.A.; Masjedizadeh, M.; Hu, J.S.; Weller, P.; Garrow, T.; Peltz, G. An integrative genomic analysis identifies Bhmt2 as a diet-dependent genetic factor protecting against acetaminophen-induced liver toxicity (2010), Genome Res., 20, 28-35.
[Xu 2010] Xu, Y.Y.; Guan, D.Y.; Yang, M.; Wang, H.; Shen, Z.H. All-trans-retinoic acid intensifies endoplasmic reticulum stress in N-acetylglucosaminyltransferase V repressed human hepatocarcinoma cells by perturbing homocysteine metabolism (2010), J. Cell. Biochem., 109, 468-477.
[Vanek 2009] Vanek, V.; Budesinsky, M.; Kabeleova, P.; Sanda, M.; Kozisek, M.; Hanclova, I.; Mladkova, J.; Brynda, J.; Rosenberg, I.; Koutmos, M.; Garrow, T.A.; Jiracek, J. Structure-activity study of new inhibitors of human betaine-homocysteine S-methyltransferase (2009), J. Med. Chem., 52, 3652-3665.
[Ohuchi 2009] Ohuchi, S.; Morita, T.; Mori, M.; Sugiyama, K. Hepatic cystathionine beta-synthase activity does not increase in response to methionine supplementation in rats fed a low casein diet: association with plasma homocysteine concentrations (2009), J. Nutr. Sci. Vitaminol., 55, 178-185.
[Brosnan 2009] Brosnan, J.T.; Wijekoon, E.P.; Warford-Woolgar, L.; Trottier, N.L.; Brosnan, M.E.; Brunton, J.A.; Bertolo, R.F. Creatine synthesis is a major metabolic process in neonatal piglets and has important implications for amino acid metabolism and methyl balance (2009), J. Nutr., 139, 1292-1297.
[Korinek 2013] Korinek, M.; Sistek, V.; Mladkova, J.; Mikes, P.; Jiracek, J.; Selicharova, I. Quantification of homocysteine-related metabolites and the role of betaine-homocysteine S-methyltransferase in HepG2 cells (2013), Biomed. Chromatogr., 27, 111-121.
[Lee 2012] Lee, M.B.; Kooistra, M.; Zhang, B.; Slow, S.; Fortier, A.L.; Garrow, T.A.; Lever, M.; Trasler, J.M.; Baltz, J.M. Betaine homocysteine methyltransferase is active in the mouse blastocyst and promotes inner cell mass development (2012), J. Biol. Chem., 287, 33094-33103.
[Fridman 2012] Fridman, O.; Morales, A.V.; Bortoni, L.E.; Turk-Noceto, P.C.; Prieto, E.A. Corticoadrenal activity in rat regulates betaine-homocysteine S-methyltransferase expression with opposite effects in liver and kidney (2012), J. Biosci., 37, 115-123.
[Mladkova 2012] Mladkova, J.; Vanek, V.; Budesinsky, M.; Elbert, T.; Demianova, Z.; Garrow, T.A.; Jiracek, J. Double-headed sulfur-linked amino acids as first inhibitors for betaine-homocysteine S-methyltransferase 2 (2012), J. Med. Chem., 55, 6822-6831.
[Selicharova 2013] Selicharova, I.; Korinek, M.; Demianova, Z.; Chrudinova, M.; Mladkova, J.; Jiracek, J. Effects of hyperhomocysteinemia and betaine-homocysteine S-methyltransferase inhibition on hepatocyte metabolites and the proteome (2013), Biochim. Biophys. Acta, 1834, 1596-1606.
[Ma 2014] Ma, H.; Ning, J.; Jin, X.; Mao, C.; Bu, X.; Wang, M.; Liu, H.; Wang, K.; Lausted, C.; Hood, L.; Chen, J.; Hu, Z. Betaine homocysteine methyltransferase (BHMT) as a specific and sensitive blood marker for acute liver injury (2014), Biomarkers, 19, 578-584.
[Van den Bergh 2012] Van den Bergh, K.; Vercammen, M.; Regenass, S.; Derua, R.; Vermeersch, P.; Pokreisz, P.; Ocmant, A.; de Beeck, K.; Janssens, S.; Waelkens, E.; Bossuyt, X. Betaine homocysteine methyl transferase 1, a novel auto-antigen associated with anti-Golgi immune reactivity (2012), Clin. Chim. Acta, 413, 105-108.
[Picha 2013] Picha, J.; Vanek, V.; Budesinsky, M.; Mladkova, J.; Garrow, T.A.; Jiracek, J. The development of a new class of inhibitors for betaine-homocysteine S-methyltransferase (2013), Eur. J. Med. Chem., 65, 256-275.
[Zhang 2015] Zhang, B.; Denomme, M.M.; White, C.R.; Leung, K.Y.; Lee, M.B.; Greene, N.D.; Mann, M.R.; Trasler, J.M.; Baltz, J.M. Both the folate cycle and betaine-homocysteine methyltransferase contribute methyl groups for DNA methylation in mouse blastocysts (2015), FASEB J., 29, 1069-1079.
[Ganu 2013] Ganu, R.; Garrow, T.; Koutmos, M.; Rund, L.; Schook, L.B. Splicing variants of the porcine betaine-homocysteine S-methyltransferase gene: implications for mammalian metabolism (2013), Gene, 529, 228-237.
[Zhang 2013] Zhang, Y.; Zhu, T.; Wang, L.; Pan, Y.; Zhang, S. Homocysteine homeostasis and betaine-homocysteine S-methyltransferase expression in the brain of hibernating bats (2013), PLoS ONE, 8, e85632.
[Mladkova 2014] Mladkova, J.; Hladilkova, J.; Diamond, C.E.; Tryon, K.; Yamada, K.; Garrow, T.A.; Jungwirth, P.; Koutmos, M.; Jiracek, J. Specific potassium ion interactions facilitate homocysteine binding to betaine-homocysteine S-methyltransferase (2014), Proteins, 82, 2552-2564.
[Coleman 2019] Coleman, D.N.; Vailati-Riboni, M.; Elolimy, A.A.; Cardoso, F.C.; Rodriguez-Zas, S.L.; Miura, M.; Pan, Y.X.; Loor, J.J. Hepatic betaine-homocysteine methyltransferase and methionine synthase activity and intermediates of the methionine cycle are altered by choline supply during negative energy balance in Holstein cows (2019), J. Dairy Sci., 102, 8305-8318 .